Data on one enzyme class from the literature (BRENDA) (part 1 of 11)
Reaction: isocitrate + NADP+ = 2-oxoglutarate + CO2 + NADPH + H+
Reaction and mechanism in Homo sapiens: isocitrate + NADP+ = 2-oxoglutarate + CO2 + NADPH + H+ (active site structure and reaction mechanism, conformational changes at the active site resulting in closed and open forms, regulatory residues are isocitrate-binding Asp279and Ser94) [Xu 2004]; isocitrate + NADP+ = 2-oxoglutarate + CO2 + NADPH + H+ (overall reaction, catalytic mechanism, overview. The catalysis proceeds in three steps: (1) NADP+ reduction by the isocitrate substrate with the help of the Lys212B base, (2) beta-decarboxylation of the resulting oxalosuccinate, generating an enolate, and (3) protonation of this intermediate by Tyr139A, giving rise to the 2-oxooglutarate product. The beta-decarboxylation of oxalosuccinate is the most likely rate-limiting step. Role of Mg2+ and Asp275A, whose acid/base properties throughout the catalytic cycle lower the barrier to physiologically competent values. The catalysis takes place in a closed-conformation quaternary complex and involves significant conformational changes as the divalent metal (Mg2+ or Mn2+), the NADP+ cofactor, and the trianionic form of the isocitrate substrate (ICT) sequentially bind) [Neves 2016]
Natural substrates and products in Homo sapiens: isocitrate + NADP+ -> 2-oxoglutarate + NADPH + H+ + CO2 [Seelig 1978, Murugan 2010, Lopez 2010, Shin 2010, Kim 2010, Dang 2009, Zhao 2009]; isocitrate + NADP+ -> 2-oxoglutarate + CO2 + NADPH + H+ (enzyme has a self-regulatory mechanism of activity mimicking the phosphorylation mechanism of bacterial enzymes) [Xu 2004]; NADP+-dependent isocitrate dehydrogenase may play an important role in regulating the apoptosis induced by heat shock [Shin 2008]; NADP+-dependent isocitrate dehydrogenase may play an important role in regulating the apoptosis induced by TNF-alpha and anticancer drugs [Kil 2007]; isocitrate + NADP+ -> 2-oxoglutarate + NADPH + H+ + CO2 (IDH1 is an enzyme that catalyzes the oxidative decarboxylation of isocitrate into alpha-ketoglutarate utilizing either NAD+ or NADP+ as cosubstrates) [Kang 2009]; isocitrate + NADP+ <=> 2-oxoglutarate + NADPH + H+ + CO2 [Gross 2010, Labussiere 2010]; the R132H mutant IDH1 directly converts 2-oxoglutarate to 2-hydroxyglutarate, that rapidly accumulates in the medium of cells expressing R132H mutant IDH1 [Dang 2009]; isocitrate + NADP+ <=> 2-oxoglutarate + CO2 + NADPH + H+ [Neves 2016, Davis 2014, Suga 2016, Luna 2020, Avellaneda Matteo 2017, Jakob 2018, Smolkova 2020]; 2-oxoglutarate + CO2 + NADPH + H+ <=> isocitrate + NADP+ [Luna 2020, Smolkova 2020]
Substrates and products in Homo sapiens: isocitrate + NADP+ -> 2-oxoglutarate + CO2 + NADPH + H+ [Yang 2004, Xu 2004, Park 2008, Lee 2009, Shin 2009]; DL-isocitrate + NADP+ -> 2-oxoglutarate + CO2 + NADPH [Hartong 2008]; isocitrate + NADP+ -> 2-oxoglutarate + NADPH + H+ + CO2 [Kang 2009]; 2-oxoglutarate + NADPH + H+ <=> D-2-hydroxyglutarate + NADP+ (the reaction is catalyzed by mutant enzyme R132H) [Luna 2020]; 2-oxoglutarate + NADPH + H+ <=> D-2-hydroxyglutarate + NADP+ (the reaction is catalyzed by diverse R132 mutant enzymes) [Avellaneda Matteo 2017]
Cofactors in Homo sapiens: NADP+ [Yang 2004, Lee 2009, Shin 2009, Hartong 2008, Murugan 2010, Lopez 2010, Kim 2010, Kang 2009, Gross 2010, Dang 2009, Labussiere 2010, Zhao 2009, Prasad 2014, Davis 2014, Suga 2016, Luna 2020, Avellaneda Matteo 2017, Jakob 2018, Smolkova 2020]; NADP+ (binding site structure, interaction with the 2'-phosphate group of the ribose moiety) [Xu 2004]; NADP+ (dependent on) [Shin 2010]; NADPH [Gross 2010, Labussiere 2010, Neves 2016, Davis 2014, Suga 2016, Smolkova 2020]; NADP+ (NADP+ is anchored in the active site by a tetrad composed of Lys72A, Thr75A, Asn96A, and Glu306A) [Neves 2016]
Metals and ions in Homo sapiens: Ca2+ (divalent metal ion is required, binding structure and conformation at the isocitrate-metal-binding site) [Xu 2004]; Mg2+ (divalent metal ion is required, binding structure and conformation at the isocitrate-metal-binding site) [Xu 2004]; Mg2+ (activates) [Shin 2010, Kim 2010, Gross 2010, Dang 2009]; Ca2+ (structure of IDH1 with bound Ca2+, overview) [Zhao 2009]; Mn2+ (activates) [Zhao 2009]; Mg2+ (required for catalysis) [Neves 2016]; Mg2+ (required for catalysis, 10 mM used in assay conditions) [Luna 2020]; Mg2+ (10 mM used in assay conditions) [Avellaneda Matteo 2017]; Mg2+ (200 mM used in assay conditions) [Smolkova 2020]
Activators (+) in Homo sapiens: liposome (ICDH activity is enhanced with liposomes at 5 mol% cardiolipin, but inhibited at 30 mol% cardiolipin. 1,2-Dipalmitoyl-sn-glycero-3-phosphocholine liposomes did not affect the activity of ICDH) [Suga 2016]
Inhibitors (-) in Homo sapiens: 2',5'-ADP [Seelig 1978]; 2-oxoglutarate (substrate inhibition) [Seelig 1978]; 5'-ADP [Seelig 1978]; ATP [Seelig 1978]; citrate [Seelig 1978]; nicotinamide mononucleotide [Seelig 1978]; propanetricarboxylate [Seelig 1978]; Threo-L-Isocitrate [Seelig 1978]; 4-hydroxynonenal (50% inhibition at 37°C, after 1 h at 0.5 mM, lipid peroxidation product, enzyme becomes susceptible to oxidative damage leading to structural alterations, carbonylation) [Yang 2004]; lipid hydroperoxide (50% inhibition at 37°C, after 1 h at 0.05 mM, lipid peroxidation product, enzyme becomes susceptible to oxidative damage leading to structural alterations, carbonylation) [Yang 2004]; malondialdehyde (50% inhibition at 37°C, after 1 h at 5 mM, lipid peroxidation product, enzyme becomes susceptible to oxidative damage leading to structural alterations, carbonylation) [Yang 2004]; peroxynitrite (ethanol toxicity is mediated by peroxynitrite and the peroxynitrite-mediated damage to NADP+-dependent isocitrate dehydrogenase and superoxide dismutase may be resulting in the perturbation of the cellular antioxidant defense systems and subsequently lead to a pro-oxidant condition) [Yang 2008]; HOCl (i.e. hypochlorous acid, the HOCl-mediated damage to NADP+-dependent isocitrate dehydrogenase mayesult in perturbation of the cellular antioxidant defense mechanism and subsequently lead to a pro-oxidant condition) [Park 2008]; transfection of HeLa cells with an IDPc small interfering RNA decreases activity of IDPc by 80%, enhancing the susceptibility of staurosporine-induced apoptosis reflected by DNA fragmentation, cellular redox status and the modulation of apoptotic marker proteins [Lee 2009]; Diamide [Shin 2009]; glutathione disulfide (incubation with 5 mM glutathione disulfide for 30 min completely eliminates activity) [Shin 2009]; 5 mM glutathione does not noticeably inhibit IDPc activity [Shin 2009]; Cd2+ (inhibits the purified enzyme and the enzyme in cells, NADP+ does not protect. No inhibition of IDPc mutant S269S. DNA fragmentation is enhanced in IDPc siRNA-transfected HEK293 cells compared to control cells upon exposure to cadmium) [Shin 2010]; Selenite (inactivates IDPm) [Kil 2010]; tumor-derived mutant IDH1 dominantly inhibits the wild-type IDH1 by forming a catalytically inactive heterodimer, resulting in a decrease of cellular 2-oxoglutarate [Zhao 2009]; (+)-ML309 (reversible binding analysis and mechanism, detailed overview. The reversible inhibitor binds to IDH1 R132H competitively with respect to 2-oxoglutarate and uncompetitively with respect to NADPH. ML309 competes with 2-oxoglutarate but is uncompetitive with NADPH and rapidly and reversibly affects cellular 2-hydroxyglutarate levels. The rapidly equilibrating inhibitor is active in both biochemical and cellular assays. The (+) isomer is active, whereas the (-) isomer is over 400fold less active for IDH1 R132H inhibition. IDH1 R132C is similarly inhibited by (-)-ML309. ML309 is also able to inhibit 2-hydroxyglutarate production in a glioblastoma cell line and had minimal cytotoxicity. In the presence of racemic ML309, 2-hydroxyglutarate levels drop rapidly) [Davis 2014]
Inhibitors (-) in Homo sapiens: (-)-ML309 (reversible binding analysis and mechanism, detailed overview. The reversible inhibitor binds to IDH1 R132H competitively with respect to 2-oxoglutarate and uncompetitively with respect to NADPH. ML309 competes with 2-oxoglutarate but is uncompetitive with NADPH and rapidly and reversibly affects cellular 2-hydroxyglutarate levels. The rapidly equilibrating inhibitor is active in both biochemical and cellular assays. The (+) isomer is active, whereas the (-) isomer is over 400fold less active for IDH1 R132H inhibition. IDH1 R132C is similarly inhibited by (-)-ML309. Wild-type IDH1 is largely unaffected by (+)-ML309. ML309 is also able to inhibit 2-hydroxyglutarate production in a glioblastoma cell line and had minimal cytotoxicity. In the presence of racemic ML309, 2-hydroxyglutarate levels drop rapidly) [Davis 2014]; liposome (ICDH activity is enhanced with liposomes at 5 mol% cardiolipin, but inhibited at 30 mol% cardiolipin. 1,2-Dipalmitoyl-sn-glycero-3-phosphocholine liposomes do not affect the activity of ICDH) [Suga 2016]; AGI-5198 [Luna 2020]; ML309 [Luna 2020]; (5aS,6S,9aR)-2-benzoyl-6-methyl-7-oxo-9a-phenyl-4,5,5a,6,7,9a-hexahydro-2H-benzo[g]indazole-8-carbonitrile [Jakob 2018]; (5aS,6S,9aR)-6-methyl-7-oxo-9a-phenyl-4,5,5a,6,7,9a-hexahydro-2H-benzo[g]indazole-8-carbonitrile [Jakob 2018]; (6aS,7S,10aR)-2-anilino-7-methyl-8-oxo-10a-phenyl-5,6,6a,7,8,10a-hexahydrobenzo[h]quinazoline-9-carbonitrile [Jakob 2018]; (6aS,7S,10aR)-7,10a-dimethyl-8-oxo-2-(phenylamino)-5,6,6a,7,8,10a-hexahydrobenzo[h]quinazoline-9-carbonitrile [Jakob 2018]; (6aS,7S,10aR)-7-methyl-8-oxo-10a-phenyl-2-[(pyridin-3-yl)amino]-5,6,6a,7,8,10a-hexahydrobenzo[h]quinazoline-9-carbonitrile [Jakob 2018]; (6aS,7S,10aR)-7-methyl-8-oxo-10a-phenyl-5,6,6a,7,8,10a-hexahydrobenzo[h]quinazoline-9-carbonitrile [Jakob 2018]; (6aS,7S,10aS)-2-anilino-7-methyl-10a-phenyl-5,6a,7,10a-tetrahydrobenzo[h]quinazolin-8(6H)-one [Jakob 2018]; (7R)-1-[(4-fluorophenyl)methyl]-N-[3-[(1R)-1-hydroxyethyl]phenyl]-7-methyl-5-(1H-pyrrole-2-carbonyl)-4,5,6,7-tetrahydro-1H-pyrazolo[4,3-c]pyridine-3-carboxamide [Jakob 2018]; 3-[(5aS,6S,9aR)-8-cyano-6-methyl-7-oxo-2,4,5,5a,6,7-hexahydro-9aH-benzo[g]indazol-9a-yl]benzoic acid [Jakob 2018]; 3-[(6aS,7S,10aR)-2-anilino-9-cyano-7-methyl-8-oxo-6,6a,7,8-tetrahydrobenzo[h]quinazolin-10a(5H)-yl]benzoic acid [Jakob 2018]; 4,5,6,7-tetrabromo-1,3-dihydro-2H-benzimidazol-2-one [Jakob 2018]
IC50 in Homo sapiens: 0.000068 mM for (+)-ML309 (inhibition of enzyme mutant IDH1 R132H, pH 7.5, 22°C) [Davis 2014]; 0.029 mM for (-)-ML309 (inhibition of enzyme mutant IDH1 R132H, pH 7.5, 22°C) [Davis 2014]; 0.036 mM for (+)-ML309 (inhibition of wild-type enzyme, pH 7.5, 22°C) [Davis 2014]; 0.000041 mM for 3-[(6aS,7S,10aR)-2-anilino-9-cyano-7-methyl-8-oxo-6,6a,7,8-tetrahydrobenzo[h]quinazolin-10a(5H)-yl]benzoic acid (pH and temperature not specified in the publication) [Jakob 2018]; 0.000082 mM for (6aS,7S,10aR)-7-methyl-8-oxo-10a-phenyl-2-[(pyridin-3-yl)amino]-5,6,6a,7,8,10a-hexahydrobenzo[h]quinazoline-9-carbonitrile (pH and temperature not specified in the publication) [Jakob 2018]; 0.00011 mM for (6aS,7S,10aR)-2-anilino-7-methyl-8-oxo-10a-phenyl-5,6,6a,7,8,10a-hexahydrobenzo[h]quinazoline-9-carbonitrile (pH and temperature not specified in the publication) [Jakob 2018]; 0.00012 mM for (7R)-1-[(4-fluorophenyl)methyl]-N-[3-[(1R)-1-hydroxyethyl]phenyl]-7-methyl-5-(1H-pyrrole-2-carbonyl)-4,5,6,7-tetrahydro-1H-pyrazolo[4,3-c]pyridine-3-carboxamide (pH and temperature not specified in the publication) [Jakob 2018]; 0.00021 mM for (5aS,6S,9aR)-2-benzoyl-6-methyl-7-oxo-9a-phenyl-4,5,5a,6,7,9a-hexahydro-2H-benzo[g]indazole-8-carbonitrile (pH and temperature not specified in the publication) [Jakob 2018]; 0.00027 mM for 4,5,6,7-tetrabromo-1,3-dihydro-2H-benzimidazol-2-one (pH and temperature not specified in the publication) [Jakob 2018]; 0.00041 mM for (6aS,7S,10aR)-7,10a-dimethyl-8-oxo-2-(phenylamino)-5,6,6a,7,8,10a-hexahydrobenzo[h]quinazoline-9-carbonitrile (pH and temperature not specified in the publication) [Jakob 2018]; 0.0015 mM for 3-[(5aS,6S,9aR)-8-cyano-6-methyl-7-oxo-2,4,5,5a,6,7-hexahydro-9aH-benzo[g]indazol-9a-yl]benzoic acid (pH and temperature not specified in the publication) [Jakob 2018]; 0.00177 mM for (6aS,7S,10aR)-2-anilino-7-methyl-8-oxo-10a-phenyl-5,6,6a,7,8,10a-hexahydrobenzo[h]quinazoline-9-carbonitrile (pH and temperature not specified in the publication) [Jakob 2018]; 0.008 mM for (6aS,7S,10aR)-7-methyl-8-oxo-10a-phenyl-5,6,6a,7,8,10a-hexahydrobenzo[h]quinazoline-9-carbonitrile (pH and temperature not specified in the publication) [Jakob 2018]; 0.01 mM for (5aS,6S,9aR)-6-methyl-7-oxo-9a-phenyl-4,5,5a,6,7,9a-hexahydro-2H-benzo[g]indazole-8-carbonitrile (IC50 above 0.01 mM, pH and temperature not specified in the publication) [Jakob 2018]; 0.01 mM for (6aS,7S,10aS)-2-anilino-7-methyl-10a-phenyl-5,6a,7,10a-tetrahydrobenzo[h]quinazolin-8(6H)-one (IC50 above 0.01 mM, pH and temperature not specified in the publication) [Jakob 2018]
KM in Homo sapiens: 0.0022 mM for D,L-isocitrate [Seelig 1978]; 0.0062 mM for isocitrate (recombinant wild-type IDH1, pH not specified in the publication, temperature not specified in the publication) [Zhao 2009]; 0.0068 mM for NADP+ (recombinant mutant R132C IDH1, pH not specified in the publication, temperature not specified in the publication) [Zhao 2009]; 0.0073 mM for NADP+ (recombinant wild-type IDH1, pH not specified in the publication, temperature not specified in the publication) [Zhao 2009]; 0.0122 mM for NADP+ (recombinant mutant R132H IDH1, pH not specified in the publication, temperature not specified in the publication) [Zhao 2009]; 0.0144 mM for NADP+ (recombinant mutant R132S IDH1, pH not specified in the publication, temperature not specified in the publication) [Zhao 2009]; 0.3686 mM for isocitrate (recombinant mutant R132C IDH1, pH not specified in the publication, temperature not specified in the publication) [Zhao 2009]; 0.4341 mM for isocitrate (recombinant mutant R132S IDH1, pH not specified in the publication, temperature not specified in the publication) [Zhao 2009]; 0.5824 mM for isocitrate (recombinant mutant R132H IDH1, pH not specified in the publication, temperature not specified in the publication) [Zhao 2009]; stopped-flow kinetics and steady-state kientics [Davis 2014]; 0.027 mM for isocitrate (wild type enzyme, in potassium phosphate buffer, at pH 6.2 and 37°C) [Luna 2020]; 0.03 mM for isocitrate (wild type enzyme, in Tris buffer, at pH 7.5 and 37°C) [Luna 2020]; 0.034 mM for isocitrate (wild type enzyme, in potassium phosphate buffer, at pH 6.5 and 37°C) [Luna 2020]; 0.035 mM for isocitrate (wild type enzyme, in Tris buffer, at pH 7.8 and 37°C) [Luna 2020]; 0.038 mM for isocitrate (wild type enzyme, in Tris buffer, at pH 8.0 and 37°C) [Luna 2020]; 0.04 mM for 2-oxoglutarate (wild type enzyme, in Bis-Tris buffer, at pH 6.2 and 37°C) [Luna 2020]; 0.04 mM for isocitrate (wild type enzyme, in potassium phosphate buffer, at pH 6.8 and 37°C) [Luna 2020]; 0.042 mM for isocitrate (wild type enzyme, in Bis-Tris buffer, at pH 6.2 and 37°C) [Luna 2020]; 0.048 mM for isocitrate (wild type enzyme, in Bis-Tris buffer, at pH 6.5 and 37°C) [Luna 2020]; 0.05 mM for isocitrate (wild type enzyme, in potassium phosphate buffer, at pH 7.0 and 37°C) [Luna 2020]; 0.06 mM for isocitrate (wild type enzyme, in potassium phosphate buffer, at pH 7.2 and 37°C) [Luna 2020]; 0.061 mM for isocitrate (wild type enzyme, in potassium phosphate buffer, at pH 7.5 and 37°C) [Luna 2020]
KM in Homo sapiens: 0.066 mM for isocitrate (wild type enzyme, in potassium phosphate buffer, at pH 7.8 and 37°C) [Luna 2020]; 0.067 mM for isocitrate (wild type enzyme, in potassium phosphate buffer, at pH 8.0 and 37°C) [Luna 2020]; 0.075 mM for isocitrate (wild type enzyme, in Bis-Tris buffer, at pH 7.0 and 37°C) [Luna 2020]; 0.11 mM for isocitrate (wild type enzyme, in Tris buffer, at pH 7.2 and 37°C) [Luna 2020]; 0.12 mM for 2-oxoglutarate (wild type enzyme, in Bis-Tris buffer, at pH 6.5 and 37°C) [Luna 2020]; 0.14 mM for 2-oxoglutarate (wild type enzyme, in Bis-Tris buffer, at pH 6.8 and 37°C) [Luna 2020]; 0.15 mM for isocitrate (mutant enzyme K217M, in potassium phosphate buffer, at pH 7.5 and 37°C) [Luna 2020]; 0.246 mM for 2-oxoglutarate (wild type enzyme, in Tris buffer, at pH 7.5 and 37°C) [Luna 2020]; 0.25 mM for isocitrate (mutant enzyme K217Q, in potassium phosphate buffer, at pH 7.5 and 37°C) [Luna 2020]; 0.26 mM for 2-oxoglutarate (wild type enzyme, in Bis-Tris buffer, at pH 7.0 and 37°C) [Luna 2020]; 0.26 mM for 2-oxoglutarate (wild type enzyme, in Tris buffer, at pH 7.2 and 37°C) [Luna 2020]; 0.28 mM for 2-oxoglutarate (wild type enzyme, in potassium phosphate buffer, at pH 7.2 and 37°C) [Luna 2020]; 0.46 mM for 2-oxoglutarate (wild type enzyme, in potassium phosphate buffer, at pH 7.5 and 37°C) [Luna 2020]; 0.6 mM for 2-oxoglutarate (wild type enzyme, in potassium phosphate buffer, at pH 6.2 and 37°C) [Luna 2020]; 0.65 mM for 2-oxoglutarate (wild type enzyme, in potassium phosphate buffer, at pH 6.8 and 37°C) [Luna 2020]; 0.71 mM for 2-oxoglutarate (wild type enzyme, in potassium phosphate buffer, at pH 7.0 and 37°C) [Luna 2020]; 0.87 mM for 2-oxoglutarate (wild type enzyme, in potassium phosphate buffer, at pH 7.8 and 37°C) [Luna 2020]; 1 mM for 2-oxoglutarate (wild type enzyme, in potassium phosphate buffer, at pH 6.5 and 37°C) [Luna 2020]; 1.5 mM for 2-oxoglutarate (mutant enzyme R132H, in potassium phosphate buffer, at pH 7.5 and 37°C) [Luna 2020]; 1.9 mM for isocitrate (mutant enzyme D273L, in potassium phosphate buffer, at pH 7.5 and 37°C) [Luna 2020]; 12 mM for isocitrate (mutant enzyme D273S, in potassium phosphate buffer, at pH 7.5 and 37°C) [Luna 2020]; 19 mM for isocitrate (mutant enzyme D273N, in potassium phosphate buffer, at pH 7.5 and 37°C) [Luna 2020]; 0.0025 mM for NADPH (Km less than 0.0025 mM or equal, mutant enzyme R100Q, at pH 7.5 and 21°C) [Avellaneda Matteo 2017]; 0.005 mM for NADPH (Km less than 0.005 mM or equal, mutant enzyme R132H, at pH 7.5 and 21°C) [Avellaneda Matteo 2017]
KM in Homo sapiens: 0.005 mM for NADPH (mutant enzyme R100Q, at pH 7.5 and 37°C) [Avellaneda Matteo 2017]; 0.01 mM for NADPH (Km less than 0.01 mM or equal, wild type enzyme, at pH 7.5 and 37°C) [Avellaneda Matteo 2017]; 0.01 mM for NADPH (mutant enzyme R132C, at pH 7.5 and 37°C) [Avellaneda Matteo 2017]; 0.015 mM for isocitrate (wild type enzyme, at pH 7.5 and 21°C) [Avellaneda Matteo 2017]; 0.025 mM for NADPH (Km less than 0.025 mM or equal, mutant enzyme R132C, at pH 7.5 and 21°C) [Avellaneda Matteo 2017]; 0.025 mM for NADPH (Km less than 0.025 mM or equal, mutant enzyme R132G, at pH 7.5 and 21°C) [Avellaneda Matteo 2017]; 0.025 mM for NADPH (Km less than 0.025 mM or equal, mutant enzyme R132H, at pH 7.5 and 37°C) [Avellaneda Matteo 2017]; 0.025 mM for NADPH (Km less than 0.025 mM, mutant enzyme R132G, at pH 7.5 and 37°C) [Avellaneda Matteo 2017]; 0.03 mM for NADP+ (wild type enzyme, at pH 7.5 and 21°C) [Avellaneda Matteo 2017]; 0.067 mM for NADP+ (mutant enzyme R132G, at pH 7.5 and 37°C) [Avellaneda Matteo 2017]; 0.07 mM for NADP+ (mutant enzyme R100Q, at pH 7.5 and 21°C) [Avellaneda Matteo 2017]; 0.08 mM for NADP+ (wild type enzyme, at pH 7.5 and 37°C) [Avellaneda Matteo 2017]; 0.101 mM for NADP+ (mutant enzyme H133Q, at pH 7.5 and 21°C) [Avellaneda Matteo 2017]; 0.11 mM for 2-oxoglutarate (mutant enzyme R132A, at pH 7.5 and 37°C) [Avellaneda Matteo 2017]; 0.14 mM for NADP+ (mutant enzyme R132G, at pH 7.5 and 21°C) [Avellaneda Matteo 2017]; 0.16 mM for NADP+ (mutant enzyme H133Q, at pH 7.5 and 37°C) [Avellaneda Matteo 2017]; 0.18 mM for NADP+ (mutant enzyme R100Q, at pH 7.5 and 37°C) [Avellaneda Matteo 2017]; 0.22 mM for isocitrate (wild type enzyme, at pH 7.5 and 37°C) [Avellaneda Matteo 2017]; 0.26 mM for 2-oxoglutarate (mutant enzyme R132Q, at pH 7.5 and 37°C) [Avellaneda Matteo 2017]; 0.28 mM for isocitrate (mutant enzyme H133Q, at pH 7.5 and 21°C) [Avellaneda Matteo 2017]; 0.3 mM for 2-oxoglutarate (mutant enzyme R132G, at pH 7.5 and 21°C) [Avellaneda Matteo 2017]; 0.34 mM for 2-oxoglutarate (mutant enzyme R132G, at pH 7.5 and 37°C) [Avellaneda Matteo 2017]; 0.36 mM for 2-oxoglutarate (mutant enzyme R132C, at pH 7.5 and 21°C) [Avellaneda Matteo 2017]; 0.36 mM for 2-oxoglutarate (mutant enzyme R132C, at pH 7.5 and 37°C) [Avellaneda Matteo 2017]; 0.4 mM for isocitrate (mutant enzyme H133Q, at pH 7.5 and 37°C) [Avellaneda Matteo 2017]; 0.5 mM for 2-oxoglutarate (wild type enzyme, at pH 7.5 and 37°C) [Avellaneda Matteo 2017]; 0.58 mM for NADP+ (mutant enzyme R132C, at pH 7.5 and 21°C) [Avellaneda Matteo 2017]
KM in Homo sapiens: 0.61 mM for 2-oxoglutarate (mutant enzyme R132K, at pH 7.5 and 37°C) [Avellaneda Matteo 2017]; 0.7 mM for NADP+ (mutant enzyme A134D, at pH 7.5 and 21°C) [Avellaneda Matteo 2017]; 0.75 mM for NADP+ (mutant enzyme R132C, at pH 7.5 and 37°C) [Avellaneda Matteo 2017]; 0.8 mM for isocitrate (mutant enzyme R132Q, at pH 7.5 and 37°C) [Avellaneda Matteo 2017]; 0.82 mM for 2-oxoglutarate (mutant enzyme R132W, at pH 7.5 and 37°C) [Avellaneda Matteo 2017]; 1 mM for NADP+ (mutant enzyme R132H, at pH 7.5 and 21°C) [Avellaneda Matteo 2017]; 1.1 mM for 2-oxoglutarate (mutant enzyme R132H, at pH 7.5 and 37°C) [Avellaneda Matteo 2017]; 1.1 mM for isocitrate (mutant enzyme R132K, at pH 7.5 and 37°C) [Avellaneda Matteo 2017]; 1.2 mM for NADP+ (mutant enzyme A134D, at pH 7.5 and 37°C) [Avellaneda Matteo 2017]; 1.5 mM for isocitrate (mutant enzyme R132N, at pH 7.5 and 37°C) [Avellaneda Matteo 2017]; 1.6 mM for NADP+ (mutant enzyme R132H, at pH 7.5 and 37°C) [Avellaneda Matteo 2017]; 1.8 mM for 2-oxoglutarate (mutant enzyme R132H, at pH 7.5 and 21°C) [Avellaneda Matteo 2017]; 2.7 mM for isocitrate (mutant enzyme A134D, at pH 7.5 and 21°C) [Avellaneda Matteo 2017]; 3.6 mM for isocitrate (mutant enzyme R132G, at pH 7.5 and 21°C) [Avellaneda Matteo 2017]; 3.6 mM for isocitrate (mutant enzyme R132W, at pH 7.5 and 37°C) [Avellaneda Matteo 2017]; 4.2 mM for isocitrate (mutant enzyme R132H, at pH 7.5 and 37°C) [Avellaneda Matteo 2017]; 5.3 mM for isocitrate (mutant enzyme R132C, at pH 7.5 and 21°C) [Avellaneda Matteo 2017]; 5.7 mM for isocitrate (mutant enzyme R132A, at pH 7.5 and 37°C) [Avellaneda Matteo 2017]; 6 mM for isocitrate (mutant enzyme R132H, at pH 7.5 and 21°C) [Avellaneda Matteo 2017]; 7 mM for isocitrate (mutant enzyme R132G, at pH 7.5 and 37°C) [Avellaneda Matteo 2017]; 8 mM for isocitrate (mutant enzyme A134D, at pH 7.5 and 37°C) [Avellaneda Matteo 2017]; 8 mM for isocitrate (mutant enzyme R100Q, at pH 7.5 and 37°C) [Avellaneda Matteo 2017]; 8.2 mM for isocitrate (mutant enzyme R132C, at pH 7.5 and 37°C) [Avellaneda Matteo 2017]; 9 mM for isocitrate (mutant enzyme R100Q, at pH 7.5 and 21°C) [Avellaneda Matteo 2017]; 10 mM for 2-oxoglutarate (mutant enzyme R100Q, at pH 7.5 and 21°C) [Avellaneda Matteo 2017]; 10 mM for 2-oxoglutarate (mutant enzyme R132N, at pH 7.5 and 37°C) [Avellaneda Matteo 2017]; 12 mM for 2-oxoglutarate (mutant enzyme R100Q, at pH 7.5 and 37°C) [Avellaneda Matteo 2017]; 0.003 mM for isocitrate (mutant enzyme K413Q, at pH 8.0 and 37°C) [Smolkova 2020]
KM in Homo sapiens: 0.005 mM for isocitrate (wild type enzyme, at pH 8.0 and 37°C) [Smolkova 2020]; 0.0176 mM for NADP+ (wild type enzyme, at pH 8.0 and 37°C) [Smolkova 2020]; 0.0569 mM for NADP+ (mutant enzyme K413Q, at pH 8.0 and 37°C) [Smolkova 2020]
kcat in Homo sapiens: 1.44 s-1 for 2-oxoglutarate (mutant enzyme R132H, in potassium phosphate buffer, at pH 7.5 and 37°C) [Luna 2020]; 1.6 s-1 for 2-oxoglutarate (wild type enzyme, in Bis-Tris buffer, at pH 6.2 and 37°C) [Luna 2020]; 1.87 s-1 for 2-oxoglutarate (wild type enzyme, in potassium phosphate buffer, at pH 7.8 and 37°C) [Luna 2020]; 3.2 s-1 for 2-oxoglutarate (wild type enzyme, in Bis-Tris buffer, at pH 6.5 and 37°C) [Luna 2020]; 3.3 s-1 for 2-oxoglutarate (wild type enzyme, in Bis-Tris buffer, at pH 6.8 and 37°C) [Luna 2020]; 3.4 s-1 for 2-oxoglutarate (wild type enzyme, in Tris buffer, at pH 7.2 and 37°C) [Luna 2020]; 3.5 s-1 for 2-oxoglutarate (wild type enzyme, in potassium phosphate buffer, at pH 6.2 and 37°C) [Luna 2020]; 3.6 s-1 for 2-oxoglutarate (wild type enzyme, in Tris buffer, at pH 7.5 and 37°C) [Luna 2020]; 3.8 s-1 for 2-oxoglutarate (wild type enzyme, in Bis-Tris buffer, at pH 7.0 and 37°C) [Luna 2020]; 3.8 s-1 for 2-oxoglutarate (wild type enzyme, in potassium phosphate buffer, at pH 7.5 and 37°C) [Luna 2020]; 3.87 s-1 for 2-oxoglutarate (wild type enzyme, in potassium phosphate buffer, at pH 7.2 and 37°C) [Luna 2020]; 4.1 s-1 for 2-oxoglutarate (wild type enzyme, in potassium phosphate buffer, at pH 6.5 and 37°C) [Luna 2020]; 4.1 s-1 for 2-oxoglutarate (wild type enzyme, in potassium phosphate buffer, at pH 7.0 and 37°C) [Luna 2020]; 4.9 s-1 for 2-oxoglutarate (wild type enzyme, in potassium phosphate buffer, at pH 6.8 and 37°C) [Luna 2020]; 7 s-1 for isocitrate (mutant enzyme D273L, in potassium phosphate buffer, at pH 7.5 and 37°C) [Luna 2020]; 15 s-1 for isocitrate (mutant enzyme D273S, in potassium phosphate buffer, at pH 7.5 and 37°C) [Luna 2020]; 20 s-1 for isocitrate (wild type enzyme, in Bis-Tris buffer, at pH 6.2 and 37°C) [Luna 2020]; 20.2 s-1 for isocitrate (wild type enzyme, in potassium phosphate buffer, at pH 6.2 and 37°C) [Luna 2020]; 22 s-1 for isocitrate (mutant enzyme D273N, in potassium phosphate buffer, at pH 7.5 and 37°C) [Luna 2020]; 23 s-1 for isocitrate (wild type enzyme, in potassium phosphate buffer, at pH 6.5 and 37°C) [Luna 2020]; 23.1 s-1 for isocitrate (wild type enzyme, in Bis-Tris buffer, at pH 6.5 and 37°C) [Luna 2020]; 27.5 s-1 for isocitrate (wild type enzyme, in potassium phosphate buffer, at pH 6.8 and 37°C) [Luna 2020]; 28.7 s-1 for isocitrate (mutant enzyme K217Q, in potassium phosphate buffer, at pH 7.5 and 37°C) [Luna 2020]; 31.7 s-1 for isocitrate (wild type enzyme, in potassium phosphate buffer, at pH 7.0 and 37°C) [Luna 2020]

Enzyme: EC 1.1.1.42: isocitrate dehydrogenase (NADP+).
Class: Oxidoreductases > Acting on the CH-OH group of donors > With NAD+ or NADP+ as acceptor
Synonyms: AbIDH1, AfIDH, CgIDH, cICDH, CtIDP1, CtIDP2, cytosolic isocitrate dehydrogenase 1, cytosolic NADP(+)-dependent isocitrate dehydrogenase, cytosolic NADP+-dependent isocitrate dehydrogenase, cytosolic NADP-dependent isocitrate dehydrogenase, cytosolic NADPH-dependent isocitrate dehydrogenase, DpIDH, EcIDH, HICDH, ICD, ICD1, ICD2, icdA, ICDH, ICDH-1, IDH, IDH-90, IDH-I, IDH-IIa, IDH-IIb, IDH1, IDH2, IDH3, IDHP, IDP, IDP1, IDP2, IDP3, IDPA, IDPc, IDPm, isocitrate dehydrogenase, isocitrate dehydrogenase (NADP), isocitrate dehydrogenase (NADP-dependent), isocitrate dehydrogenase (nicotinamide adenine dinucleotide phosphate), isocitrate dehydrogenase 1, isocitrate dehydrogenase 2, isocitrate dehydrogenase-1, isocytrate deyhdrogenase, mICDH, mitochondrial NADP+-dependent isocitrate dehydrogenase, NAD+-dependent isocitrate dehydrogenase, NADP isocitric dehydrogenase, NADP+ dependent isocitrate dehydrogenase, NADP+-dependent Ds-threo-isocitrate dehydrogenase, NADP+-dependent Ds-threo-isocitrate:NADP+ oxidoreductase, NADP+-dependent ICDH, NADP+-dependent IDH, NADP+-dependent isocitrate dehydrogenase, NADP+-ICDH, NADP+-IDH, NADP+-isocitrate dehydrogenase, NADP+-linked isocitrate dehydrogenase, NADP+-specific ICDH, NADP+-specific IDH, NADP+-specific isocitrate dehydrogenase, NADP-dependent IDH, NADP-dependent isocitrate dehydrogenase, NADP-dependent isocitric dehydrogenase, NADP-ICDH, NADP-IDH, NADP-IDH Idp1p, NADP-isocitrate dehydrogenase, NADP-linked isocitrate dehydrogenase, NADP-specific isocitrate dehydrogenase, NADPH-dependent isocitrate dehydrogenase, NADPH-IDH, oxalosuccinate decarboxylase, oxalsuccinic decarboxylase, perICDH, PS-NADP-IDH, TaIDH, TM1148, YlIDP
BRENDA pathways: C4 and CAM-carbon fixation; citric acid cycle; gluconeogenesis; lysine metabolism; methylaspartate cycle; photosynthesis
KEGG pathways: Biosynthesis of secondary metabolites; Carbon fixation in photosynthetic organisms; Glutathione metabolism; Lysine biosynthesis; Microbial metabolism in diverse environments; Pyruvate metabolism
MetaCyc pathways: C4 photosynthetic carbon assimilation cycle, NADP-ME type; C4 photosynthetic carbon assimilation cycle, PEPCK type; L-lysine biosynthesis IV; L-lysine biosynthesis V; TCA cycle I (prokaryotic); TCA cycle II (plants and fungi); TCA cycle III (animals); TCA cycle IV (2-oxoglutarate decarboxylase); TCA cycle V (2-oxoglutarate synthase); TCA cycle VI (Helicobacter); TCA cycle VII (acetate-producers); coenzyme B biosynthesis; cytosolic NADPH production (yeast); ethene biosynthesis V (engineered); gluconeogenesis I; methylaspartate cycle; mixed acid fermentation; nitrogen remobilization from senescing leaves; partial TCA cycle (obligate autotrophs); reductive TCA cycle I
Protein in Homo sapiens: studied in [Seelig 1978, Yang 2004, Xu 2004, Yang 2008, Kil 2007, Lee 2009, Shin 2009, Hartong 2008, Shin 2010, Kim 2010, Kil 2010, Kang 2009, Sanson 2009, Andrulis 2010, Labussiere 2010, Zhao 2009, Neves 2016, Suga 2016]; IDH2 (P48735) [Shin 2008, Park 2008, Lee 2007, Kim 2013, Davis 2014, Smolkova 2020]; IDH1 (O75874), IDH2 (P48735) (IDH1 (O75874): IDH1; IDH2 (P48735): IDH2) [Murugan 2010, Lopez 2010, Gross 2010]; IDH1 (O75874) [Dang 2009, Prasad 2014, Luna 2020, Avellaneda Matteo 2017, Jakob 2018]

References:
[Seelig 1978] Seelig, G.F.; Colman, R.F. Characterization of the physicochemical and catalytic properties of human heart NADP-dependent isocitrate dehydrogenase (1978), Arch. Biochem. Biophys., 188, 394-409.
[Yang 2004] Yang, J.H.; Yang, E.S.; Park, J.W. Inactivation of NADP+-dependent isocitrate dehydrogenase by lipid peroxidation products (2004), Free Radic. Res., 38, 241-249.
[Xu 2004] Xu, X.; Zhao, J.; Xu, Z.; Peng, B.; Huang, Q.; Arnold, E.; Ding, J. Structures of human cytosolic NADP-dependent isocitrate dehydrogenase reveal a novel self-regulatory mechanism of activity (2004), J. Biol. Chem., 279, 33946-33957.
[Shin 2008] Shin, S.W.; Kil, I.S.; Park, J.W. Silencing of mitochondrial NADP+-dependent isocitrate dehydrogenase by small interfering RNA enhances heat shock-induced apoptosis (2008), Biochem. Biophys. Res. Commun., 366, 1012-1018.
[Yang 2008] Yang, E.S.; Lee, J.H.; Park, J.W. Ethanol induces peroxynitrite-mediated toxicity through inactivation of NADP(+)-dependent isocitrate dehydrogenase and superoxide dismutase (2008), Biochimie, 90, 1316-1324.
[Kil 2007] Kil, I.S.; Kim, S.Y.; Lee, S.J.; Park, J.W. Small interfering RNA-mediated silencing of mitochondrial NADP+-dependent isocitrate dehydrogenase enhances the sensitivity of HeLa cells toward tumor necrosis factor-alpha and anticancer drugs (2007), Free Radic. Biol. Med., 43, 1197-1207.
[Park 2008] Park, S.Y.; Lee, S.M.; Shin, S.W.; Park, J.W. Inactivation of mitochondrial NADP+-dependent isocitrate dehydrogenase by hypochlorous acid (2008), Free Radic. Res., 42, 467-473.
[Lee 2007] Lee, J.H.; Kim, S.Y.; Kil, I.S.; Park, J.W. Regulation of ionizing radiation-induced apoptosis by mitochondrial NADP+-dependent isocitrate dehydrogenase (2007), J. Biol. Chem., 282, 13385-13394.
[Lee 2009] Lee, S.M.; Park, S.Y.; Shin, S.W.; Kil, I.S.; Yang, E.S.; Park, J.W. Silencing of cytosolic NADP(+)-dependent isocitrate dehydrogenase by small interfering RNA enhances the sensitivity of HeLa cells toward staurosporine (2009), Free Radic. Res., 43, 165-173.
[Shin 2009] Shin, S.W.; Oh, C.J.; Kil, I.S.; Park, J.W. Glutathionylation regulates cytosolic NADP+-dependent isocitrate dehydrogenase activity (2009), Free Radic. Res., 43, 409-416.
[Hartong 2008] Hartong, D.T.; Dange, M.; McGee, T.L.; Berson, E.L.; Dryja, T.P.; Colman, R.F. Novel insights into the contributions of isocitrate dehydrogenases to the Krebs cycle from patients with retinitis pigmentosa (2008), Nat. Genet., 40, 1230-1234.
[Murugan 2010] Murugan, A.K.; Bojdani, E.; Xing, M. Identification and functional characterization of isocitrate dehydrogenase 1 (IDH1) mutations in thyroid cancer (2010), Biochem. Biophys. Res. Commun., 393, 555-559.
[Lopez 2010] Lopez, G.Y.; Reitman, Z.J.; Solomon, D.; Waldman, T.; Bigner, D.D.; McLendon, R.E.; Rosenberg, S.A.; Samuels, Y.; Yan, H. IDH1(R132) mutation identified in one human melanoma metastasis, but not correlated with metastases to the brain (2010), Biochem. Biophys. Res. Commun., 398, 585-587.
[Shin 2010] Shin, S.W.; Kil, I.S.; Park, J.W. Cytosolic NADP(+)-dependent isocitrate dehydrogenase regulates cadmium-induced apoptosis (2010), Biochem. Pharmacol., 79, 1072-1080.
[Kim 2010] Kim, S.Y.; Park, J.W. Modulation of hypoxia-inducible factor-1alpha expression by mitochondrial NADP+-dependent isocitrate dehydrogenase (2010), Biochimie, 92, 908-913.
[Kil 2010] Kil, I.S.; Chung, K.H.; Park, J.W. Silencing of mitochondrial NADP+-dependent isocitrate dehydrogenase gene enhances selenite-induced apoptosis (2010), Free Radic. Res., 44, 332-339.
[Kang 2009] Kang, M.R.; Kim, M.S.; Oh, J.E.; Kim, Y.R.; Song, S.Y.; Seo, S.I.; Lee, J.Y.; Yoo, N.J.; Lee, S.H. Mutational analysis of IDH1 codon 132 in glioblastomas and other common cancers (2009), Int. J. Cancer, 125, 353-355.
[Sanson 2009] Sanson, M.; Marie, Y.; Paris, S.; Idbaih, A.; Laffaire, J.; Ducray, F.; El Hallani, S.; Boisselier, B.; Mokhtari, K.; Hoang-Xuan, K.; Delattre, J.Y. Isocitrate dehydrogenase 1 codon 132 mutation is an important prognostic biomarker in gliomas (2009), J. Clin. Oncol., 27, 4150-4154.
[Gross 2010] Gross, S.; Cairns, R.A.; Minden, M.D.; Driggers, E.M.; Bittinger, M.A.; Jang, H.G.; Sasaki, M.; Jin, S.; Schenkein, D.P.; Su, S.M.; Dang, L.; Fantin, V.R.; Mak, T.W. Cancer-associated metabolite 2-hydroxyglutarate accumulates in acute myelogenous leukemia with isocitrate dehydrogenase 1 and 2 mutations (2010), J. Exp. Med., 207, 339-344.
[Andrulis 2010] Andrulis, M.; Capper, D.; Luft, T.; Hartmann, C.; Zentgraf, H.; von Deimling, A. Detection of isocitrate dehydrogenase 1 mutation R132H in myelodysplastic syndrome by mutation-specific antibody and direct sequencing (2010), Leuk. Res., 34, 1091-1093.
[Dang 2009] Dang, L.; White, D.W.; Gross, S.; Bennett, B.D.; Bittinger, M.A.; Driggers, E.M.; Fantin, V.R.; Jang, H.G.; Jin, S.; Keenan, M.C.; Marks, K.M.; Prins, R.M.; Ward, P.S.; Yen, K.E.; Liau, L.M.; Rabinowitz, J.D.; Cantley, L.C.; Thompson, C.B.; Vander Heiden, M.G.; Su, S.M. Cancer-associated IDH1 mutations produce 2-hydroxyglutarate (2009), Nature, 462, 739-744.
[Labussiere 2010] Labussiere, M.; Idbaih, A.; Wang, X.W.; Marie, Y.; Boisselier, B.; Falet, C.; Paris, S.; Laffaire, J.; Carpentier, C.; Criniere, E.; Ducray, F.; El Hallani, S.; Mokhtari, K.; Hoang-Xuan, K.; Delattre, J.Y.; Sanson, M. All the 1p19q codeleted gliomas are mutated on IDH1 or IDH2 (2010), Neurology, 74, 1886-1890.
[Zhao 2009] Zhao, S.; Lin, Y.; Xu, W.; Jiang, W.; Zha, Z.; Wang, P.; Yu, W.; Li, Z.; Gong, L.; Peng, Y.; Ding, J.; Lei, Q.; Guan, K.L.; Xiong, Y. Glioma-derived mutations in IDH1 dominantly inhibit IDH1 catalytic activity and induce HIF-1alpha (2009), Science, 324, 261-265.
[Neves 2016] Neves, R.; Fernandes, P.; Ramos, M. Unveiling the catalytic mechanism of NADP+-dependent isocitrate dehydrogenase with QM/MM calculations (2016), ACS Catal., 6, 357-368.
[Kim 2013] Kim, S.Y.; Yoo, Y.H.; Park, J.W. Silencing of mitochondrial NADP+-dependent isocitrate dehydrogenase gene enhances glioma radiosensitivity (2013), Biochem. Biophys. Res. Commun., 433, 260-265.
[Prasad 2014] Prasad, U.V.; Swarupa, V.; Yeswanth, S.; Kumar, P.S.; Kumar, E.S.; Reddy, K.M.; Kumar, Y.N.; Rani, V.J.; Chaudhary, A.; Sarma, P.V. Structural and functional analysis of Staphylococcus aureus NADP-dependent IDH and its comparison with bacterial and human NADP-dependent IDH (2014), Bioinformation, 10, 81-86.
[Davis 2014] Davis, M.I.; Gross, S.; Shen, M.; Straley, K.S.; Pragani, R.; Lea, W.A.; Popovici-Muller, J.; DeLaBarre, B.; Artin, E.; Thorne, N.; Auld, D.S.; Li, Z.; Dang, L.; Boxer, M.B.; Simeonov, A. Biochemical, cellular, and biophysical characterization of a potent inhibitor of mutant isocitrate dehydrogenase IDH1 (2014), J. Biol. Chem., 289, 13717-13725.
[Suga 2016] Suga, K.; Hamasaki, A.; Chinzaka, J.; Umakoshi, H. Liposomes modified with cardiolipin can act as a platform to regulate the potential flux of NADP (2016), Metab. Eng. Commun., 3, 8-14.
[Luna 2020] Luna, L.A.; Lesecq, Z.; White, K.A.; Hoang, A.; Scott, D.A.; Zagnitko, O.; Bobkov, A.A.; Barber, D.L.; Schiffer, J.M.; Isom, D.G.; Sohl, C.D. An acidic residue buried in the dimer interface of isocitrate dehydrogenase 1 (IDH1) helps regulate catalysis and pH sensitivity (2020), Biochem. J., 477, 2999-3018 .
[Avellaneda Matteo 2017] Avellaneda Matteo, D.; Grunseth, A.J.; Gonzalez, E.R.; Anselmo, S.L.; Kennedy, M.A.; Moman, P.; Scott, D.A.; Hoang, A.; Sohl, C.D. Molecular mechanisms of isocitrate dehydrogenase 1 (IDH1) mutations identified in tumors The role of size and hydrophobicity at residue 132 on catalytic efficiency (2017), J. Biol. Chem., 292, 7971-7983 .
[Jakob 2018] Jakob, C.G.; Upadhyay, A.K.; Donner, P.L.; Nicholl, E.; Addo, S.N.; Qiu, W.; Ling, C.; Gopalakrishnan, S.M.; Torrent, M.; Cepa, S.P.; Shanley, J.; Shoemaker, A.R.; Sun, C.C.; Vasudevan, A.; Woller, K.R.; Shotwell, J.B.; Shaw, B.; Bian, Z.; Hutti, J.E. Novel modes of inhibition of wild-type isocitrate dehydrogenase 1 (IDH1) Direct covalent modification of His315 (2018), J. Med. Chem., 61, 6647-6657 .
[Smolkova 2020] Smolkova, K.; Spackova, J.; Gotvaldova, K.; Dvorak, A.; Krenkova, A.; Hubalek, M.; Holendova, B.; Vitek, L.; Jezek, P. SIRT3 and GCN5L regulation of NADP+- and NADPH-driven reactions of mitochondrial isocitrate dehydrogenase IDH2 (2020), Sci. Rep., 10, 8677 .